undecaprenyl-diphosphate phosphatase
Rhea reaction RHEA:28094 (part 1 of 3)

Enzyme classification: EC 3.6.1.27, undecaprenyl-diphosphate phosphatase
Equation: di-trans,octa-cis-undecaprenyl diphosphate + H2O = di-trans,octa-cis-undecaprenyl phosphate + phosphate + H(+)
Left side:
- di-trans,octa-cis-undecaprenyl diphosphate [ditrans,polycis-undecaprenyl diphosphate(3−)]: CHEBI:58405; formula C55H89O7P2, charge -3; SMILES CC(C)=CCC/C(C)=C/CC/C(C)=C/CC/C(C)=C\CC/C(C)=C\CC/C(C)=C\CC/C(C)=C\CC/C(C)=C\CC/C(C)=C\CC/C(C)=C\CC/C(C)=C\COP(=O)([O-])OP(=O)([O-])[O-]
- H2O [water]: CHEBI:15377; formula H2O, charge 0; SMILES O
Right side:
- di-trans,octa-cis-undecaprenyl phosphate [ditrans,polycis-undecaprenyl phosphate(2−)]: CHEBI:60392; formula C55H89O4P, charge -2; SMILES CC(C)=CCC/C(C)=C/CC/C(C)=C/CC/C(C)=C\CC/C(C)=C\CC/C(C)=C\CC/C(C)=C\CC/C(C)=C\CC/C(C)=C\CC/C(C)=C\CC/C(C)=C\COP(=O)([O-])[O-]
- phosphate [hydrogenphosphate]: CHEBI:43474; formula HO4P, charge -2; SMILES O=P([O-])([O-])O
- H(+) [hydron]: CHEBI:15378; formula H, charge 1; SMILES [H+]
Reaction SMILES (left to right): CC(C)=CCC/C(C)=C/CC/C(C)=C/CC/C(C)=C\CC/C(C)=C\CC/C(C)=C\CC/C(C)=C\CC/C(C)=C\CC/C(C)=C\CC/C(C)=C\CC/C(C)=C\COP(=O)([O-])OP(=O)([O-])[O-].[H]O[H]>>CC(C)=CCC/C(C)=C/CC/C(C)=C/CC/C(C)=C\CC/C(C)=C\CC/C(C)=C\CC/C(C)=C\CC/C(C)=C\CC/C(C)=C\CC/C(C)=C\CC/C(C)=C\COP(=O)([O-])[O-].O=P([O-])([O-])O.[H+]
Status: approved, chemically balanced.
Gene Ontology function: GO:0050380 undecaprenyl-diphosphatase activity
Cross-references: EcoCyc UNDECAPRENYL-DIPHOSPHATASE-RXN; MetaCyc UNDECAPRENYL-DIPHOSPHATASE-RXN; KEGG R05627

Enzymes curated in Swiss-Prot (647 proteins, 594 organisms):
- Bacillus subtilis (strain 168): uppP, Undecaprenyl-diphosphatase (P94507; by sequence model); bcrC, Undecaprenyl-diphosphatase BcrC (P94571; experimental; PMID:15946938)
- Escherichia coli (strain K12): pgpB, Phosphatidylglycerophosphatase B (P0A924); uppP, Undecaprenyl-diphosphatase (P60932; experimental; PMID:15138271); ybjG, Putative undecaprenyl-diphosphatase YbjG (P75806)
- Acaryochloris marina (strain MBIC 11017): uppP, Undecaprenyl-diphosphatase (B0C1T8; by sequence model)
- Acetivibrio thermocellus (strain ATCC 27405 / DSM 1237 / JCM 9322 / NBRC 103400 / NCIMB 10682 / NRRL B-4536 / VPI 7372) (Clostridium thermocellum): uppP, Undecaprenyl-diphosphatase (A3DHS8; by sequence model)
- Acholeplasma laidlawii (strain PG-8A): uppP, Undecaprenyl-diphosphatase (A9NF64; by sequence model)
- Acidiphilium cryptum (strain JF-5): uppP, Undecaprenyl-diphosphatase (A5FWG2; by sequence model)
- Acidothermus cellulolyticus (strain ATCC 43068 / DSM 8971 / 11B): uppP, Undecaprenyl-diphosphatase (A0LSX9; by sequence model)
- Acidovorax ebreus (strain TPSY) (Diaphorobacter sp. (strain TPSY)): uppP, Undecaprenyl-diphosphatase (B9MFI6; by sequence model)
- Acidovorax sp. (strain JS42): uppP, Undecaprenyl-diphosphatase (A1W560; by sequence model)
- Acinetobacter baumannii (strain AB0057): uppP, Undecaprenyl-diphosphatase (B7I7L7; by sequence model)
- Acinetobacter baumannii (strain AB307-0294): uppP, Undecaprenyl-diphosphatase (B7GXE2; by sequence model)
- Acinetobacter baumannii (strain ACICU): uppP, Undecaprenyl-diphosphatase (B2HXY4; by sequence model)
- Acinetobacter baumannii (strain ATCC 17978 / DSM 105126 / CIP 53.77 / LMG 1025 / NCDC KC755 / 5377): uppP, Undecaprenyl-diphosphatase (A3M8D6; by sequence model)
- Acinetobacter baumannii (strain AYE): uppP, Undecaprenyl-diphosphatase (B0VEM6; by sequence model)
- Acinetobacter baumannii (strain SDF): uppP, Undecaprenyl-diphosphatase (B0VS31; by sequence model)
- Acinetobacter baylyi (strain ATCC 33305 / BD413 / ADP1): uppP3, Undecaprenyl-diphosphatase 3 (Q6FBS3; by sequence model); uppP2, Undecaprenyl-diphosphatase 2 (Q6FDP8; by sequence model); uppP1, Undecaprenyl-diphosphatase 1 (Q6FEB4; by sequence model)
- Aeromonas hydrophila subsp. hydrophila (strain ATCC 7966 / DSM 30187 / BCRC 13018 / CCUG 14551 / JCM 1027 / KCTC 2358 / NCIMB 9240 / NCTC 8049): uppP, Undecaprenyl-diphosphatase (A0KQI1; by sequence model)
- Aeromonas salmonicida (strain A449): uppP, Undecaprenyl-diphosphatase (A4SHM8; by sequence model)
- Afipia carboxidovorans (strain ATCC 49405 / DSM 1227 / KCTC 32145 / OM5) (Oligotropha carboxidovorans): uppP, Undecaprenyl-diphosphatase (B6JCL3; by sequence model)
- Agrobacterium fabrum (strain C58 / ATCC 33970) (Agrobacterium tumefaciens (strain C58)): uppP1, Undecaprenyl-diphosphatase 1 (P58740; by sequence model); uppP2, Undecaprenyl-diphosphatase 2 (P58741; by sequence model)
- Albidiferax ferrireducens (strain ATCC BAA-621 / DSM 15236 / T118) (Rhodoferax ferrireducens): uppP, Undecaprenyl-diphosphatase (Q21XE6; by sequence model)
- Alcanivorax borkumensis (strain ATCC 700651 / DSM 11573 / NCIMB 13689 / SK2): uppP, Undecaprenyl-diphosphatase (Q0VQH0; by sequence model)
- Aliivibrio fischeri (strain ATCC 700601 / ES114) (Vibrio fischeri): uppP, Undecaprenyl-diphosphatase (Q5E2K6; by sequence model)
- Aliivibrio fischeri (strain MJ11) (Vibrio fischeri): uppP, Undecaprenyl-diphosphatase (B5FB78; by sequence model)
- Aliivibrio salmonicida (strain LFI1238) (Vibrio salmonicida (strain LFI1238)): uppP, Undecaprenyl-diphosphatase (B6EM11; by sequence model)
- Alkalilimnicola ehrlichii (strain ATCC BAA-1101 / DSM 17681 / MLHE-1): uppP, Undecaprenyl-diphosphatase (Q0AAG2; by sequence model)
- Alkaliphilus metalliredigens (strain QYMF): uppP, Undecaprenyl-diphosphatase (A6TW45; by sequence model)
- Alkaliphilus oremlandii (strain OhILAs) (Clostridium oremlandii (strain OhILAs)): uppP, Undecaprenyl-diphosphatase (A8MFV5; by sequence model)
- Alteromonas mediterranea (strain DSM 17117 / CIP 110805 / LMG 28347 / Deep ecotype): uppP, Undecaprenyl-diphosphatase (B4RY28; by sequence model)
- Anaeromyxobacter dehalogenans (strain 2CP-C): uppP, Undecaprenyl-diphosphatase (Q2IMA5; by sequence model)
- Anaeromyxobacter dehalogenans (strain ATCC BAA-258 / DSM 21875 / 2CP-1): uppP, Undecaprenyl-diphosphatase (B8J8T6; by sequence model)
- Anaeromyxobacter sp. (strain Fw109-5): uppP, Undecaprenyl-diphosphatase (A7H6N5; by sequence model)
- Anaeromyxobacter sp. (strain K): uppP, Undecaprenyl-diphosphatase (B4ULG0; by sequence model)
- Anoxybacillus flavithermus (strain DSM 21510 / WK1): uppP, Undecaprenyl-diphosphatase (B7GJC8; by sequence model)
- Aquifex aeolicus (strain VF5): uppP, Undecaprenyl-diphosphatase (O67939; by sequence model)
- Aromatoleum aromaticum (strain DSM 19018 / LMG 30748 / EbN1) (Azoarcus sp. (strain EbN1)): uppP, Undecaprenyl-diphosphatase (Q5P6K4; by sequence model)
- Arthrobacter sp. (strain FB24): uppP, Undecaprenyl-diphosphatase (A0JWX7; by sequence model)
- Azoarcus olearius: uppP, Undecaprenyl-diphosphatase (A1K3C4; by sequence model)
- Azospirillum brasilense: uppP, Undecaprenyl-diphosphatase (P39438)
- Azotobacter vinelandii (strain DJ / ATCC BAA-1303): uppP, Undecaprenyl-diphosphatase (C1DLV7; by sequence model)
- Bacillus anthracis: uppP2, Undecaprenyl-diphosphatase 2 (Q81T84; by sequence model); uppP3, Undecaprenyl-diphosphatase 3 (Q81V21; by sequence model); uppP1, Undecaprenyl-diphosphatase 1 (Q81VC9; by sequence model)
- Bacillus cereus (strain ATCC 10987 / NRS 248): uppP1, Undecaprenyl-diphosphatase 1 (P62461; by sequence model); uppP2, Undecaprenyl-diphosphatase 2 (P62462; by sequence model); uppP3, Undecaprenyl-diphosphatase 3 (P62463; by sequence model)
- Bacillus cereus (strain ATCC 14579 / DSM 31 / CCUG 7414 / JCM 2152 / NBRC 15305 / NCIMB 9373 / NCTC 2599 / NRRL B-3711): uppP3, Undecaprenyl-diphosphatase 3 (Q81CP1; by sequence model); uppP2, Undecaprenyl-diphosphatase 2 (Q81G27; by sequence model); uppP1, Undecaprenyl-diphosphatase 1 (Q81HV4; by sequence model)
- Bacillus cereus (strain ZK / E33L): uppP4, Undecaprenyl-diphosphatase 4 (Q63AN4; by sequence model); uppP3, Undecaprenyl-diphosphatase 3 (Q63DZ3; by sequence model); uppP2, Undecaprenyl-diphosphatase 2 (Q63FW2; by sequence model); uppP1, Undecaprenyl-diphosphatase 1 (Q63GU6; by sequence model)
- Bacillus licheniformis (strain ATCC 14580 / DSM 13 / JCM 2505 / CCUG 7422 / NBRC 12200 / NCIMB 9375 / NCTC 10341 / NRRL NRS-1264 / Gibson 46): uppP2, Undecaprenyl-diphosphatase 2 (Q65FP0; by sequence model); uppP1, Undecaprenyl-diphosphatase 1 (Q65LE3; by sequence model)
- Bacillus thuringiensis (strain Al Hakam): uppP1, Undecaprenyl-diphosphatase 1 (A0R8Y3; by sequence model); uppP2, Undecaprenyl-diphosphatase 2 (A0R9W6; by sequence model); uppP3, Undecaprenyl-diphosphatase 3 (A0RBJ8; by sequence model); uppP4, Undecaprenyl-diphosphatase 4 (A0RET0; by sequence model)
- Bacillus thuringiensis subsp. konkukian (strain 97-27): uppP4, Undecaprenyl-diphosphatase 4 (Q6HI21; by sequence model); uppP3, Undecaprenyl-diphosphatase 3 (Q6HLG8; by sequence model); uppP2, Undecaprenyl-diphosphatase 2 (Q6HND2; by sequence model); uppP1, Undecaprenyl-diphosphatase 1 (Q6HPB7; by sequence model)
- Bacillus velezensis (strain DSM 23117 / BGSC 10A6 / LMG 26770 / FZB42) (Bacillus amyloliquefaciens subsp. plantarum): uppP, Undecaprenyl-diphosphatase (A7Z830; by sequence model)
- Bacteroides fragilis (strain ATCC 25285 / DSM 2151 / CCUG 4856 / JCM 11019 / LMG 10263 / NCTC 9343 / Onslow / VPI 2553 / EN-2): uppP, Undecaprenyl-diphosphatase (Q5LJ30; by sequence model)
- Bacteroides fragilis (strain YCH46): uppP, Undecaprenyl-diphosphatase (Q650L9; by sequence model)
- Bacteroides thetaiotaomicron (strain ATCC 29148 / DSM 2079 / JCM 5827 / CCUG 10774 / NCTC 10582 / VPI-5482 / E50): uppP, Undecaprenyl-diphosphatase (Q8A2U3; by sequence model)
- Baumannia cicadellinicola subsp. Homalodisca coagulata: uppP, Undecaprenyl-diphosphatase (Q1LSL8; by sequence model)
- Bdellovibrio bacteriovorus (strain ATCC 15356 / DSM 50701 / NCIMB 9529 / HD100): uppP, Undecaprenyl-diphosphatase (P60936; by sequence model)
- Bifidobacterium adolescentis (strain ATCC 15703 / DSM 20083 / NCTC 11814 / E194a): uppP, Undecaprenyl-diphosphatase (A1A1M3; by sequence model)
- Bifidobacterium animalis subsp. lactis (strain AD011): uppP, Undecaprenyl-diphosphatase (B8DUF9; by sequence model)
- Bifidobacterium longum (strain DJO10A): uppP, Undecaprenyl-diphosphatase (B3DRX3; by sequence model)
- Bifidobacterium longum (strain NCC 2705): uppP, Undecaprenyl-diphosphatase (Q8G6C4; by sequence model)
- Bifidobacterium longum subsp. infantis (strain ATCC 15697 / DSM 20088 / JCM 1222 / NCTC 11817 / S12): uppP, Undecaprenyl-diphosphatase (B7GR11; by sequence model)
- Blochmanniella pennsylvanica (strain BPEN): uppP, Undecaprenyl-diphosphatase (Q493X5; by sequence model)
- Bordetella avium (strain 197N): uppP, Undecaprenyl-diphosphatase (Q2KX31; by sequence model)
- Bordetella bronchiseptica (strain ATCC BAA-588 / NCTC 13252 / RB50) (Alcaligenes bronchisepticus): uppP, Undecaprenyl-diphosphatase (Q7WLL4; by sequence model)
- Bordetella parapertussis (strain 12822 / ATCC BAA-587 / NCTC 13253): uppP, Undecaprenyl-diphosphatase (Q7W866; by sequence model)
- Bordetella pertussis (strain Tohama I / ATCC BAA-589 / NCTC 13251): uppP, Undecaprenyl-diphosphatase (Q7VXA0; by sequence model)
- Bordetella petrii (strain ATCC BAA-461 / DSM 12804 / CCUG 43448 / CIP 107267 / Se-1111R): uppP, Undecaprenyl-diphosphatase (A9HXK3; by sequence model)
- Borrelia duttonii (strain Ly): uppP, Undecaprenyl-diphosphatase (B5RL84; by sequence model)
- Borrelia garinii subsp. bavariensis (strain ATCC BAA-2496 / DSM 23469 / PBi) (Borreliella bavariensis): uppP, Undecaprenyl-diphosphatase (Q662A7; by sequence model)
- Borrelia hermsii (strain HS1 / DAH): uppP, Undecaprenyl-diphosphatase (B2RZW9; by sequence model)
- Borrelia recurrentis (strain A1): uppP, Undecaprenyl-diphosphatase (B5RR78; by sequence model)
- Borreliella afzelii (strain PKo) (Borrelia afzelii): uppP, Undecaprenyl-diphosphatase (Q0SNQ3; by sequence model)
- Borreliella burgdorferi (strain ATCC 35210 / DSM 4680 / CIP 102532 / B31) (Borrelia burgdorferi): uppP, Undecaprenyl-diphosphatase (O51273; by sequence model)
- Borreliella burgdorferi (strain ZS7) (Borrelia burgdorferi): uppP, Undecaprenyl-diphosphatase (B7J1I6; by sequence model)
- Bradyrhizobium diazoefficiens (strain JCM 10833 / BCRC 13528 / IAM 13628 / NBRC 14792 / USDA 110): uppP, Undecaprenyl-diphosphatase (Q89WH1; by sequence model)
- Bradyrhizobium sp. (strain BTAi1 / ATCC BAA-1182): uppP, Undecaprenyl-diphosphatase (A5E8M5; by sequence model)
- Bradyrhizobium sp. (strain ORS 278): uppP, Undecaprenyl-diphosphatase (A4YJM2; by sequence model)
- Brucella abortus (strain 2308): uppP, Undecaprenyl-diphosphatase (Q2YJP6; by sequence model)
- Brucella abortus (strain S19): uppP, Undecaprenyl-diphosphatase (B2SC28; by sequence model)
- Brucella abortus biovar 1 (strain 9-941): uppP, Undecaprenyl-diphosphatase (Q576S3; by sequence model)
- Brucella anthropi (strain ATCC 49188 / DSM 6882 / CCUG 24695 / JCM 21032 / LMG 3331 / NBRC 15819 / NCTC 12168 / Alc 37) (Ochrobactrum anthropi): uppP, Undecaprenyl-diphosphatase (A6WYK2; by sequence model)
- Brucella canis (strain ATCC 23365 / NCTC 10854 / RM-666): uppP, Undecaprenyl-diphosphatase (A9MCW8; by sequence model)
- Brucella melitensis biotype 1 (strain ATCC 23456 / CCUG 17765 / NCTC 10094 / 16M): uppP, Undecaprenyl-diphosphatase (P67384; by sequence model)
- Brucella melitensis biotype 2 (strain ATCC 23457): uppP, Undecaprenyl-diphosphatase (C0RMI1; by sequence model)
- Brucella ovis (strain ATCC 25840 / 63/290 / NCTC 10512): uppP, Undecaprenyl-diphosphatase (A5VVU6; by sequence model)
- Brucella suis (strain ATCC 23445 / NCTC 10510): uppP, Undecaprenyl-diphosphatase (A9WW52; by sequence model)
- Brucella suis biovar 1 (strain 1330): uppP, Undecaprenyl-diphosphatase (P67385; by sequence model)
- Buchnera aphidicola subsp. Acyrthosiphon pisum (strain 5A): uppP, Undecaprenyl-diphosphatase (B8D8M0; by sequence model)
- Buchnera aphidicola subsp. Acyrthosiphon pisum (strain APS) (Acyrthosiphon pisum symbiotic bacterium): uppP, Undecaprenyl-diphosphatase (P57170; by sequence model)
- Buchnera aphidicola subsp. Acyrthosiphon pisum (strain Tuc7): uppP, Undecaprenyl-diphosphatase (B8D6X4; by sequence model)
- Buchnera aphidicola subsp. Baizongia pistaciae (strain Bp): uppP, Undecaprenyl-diphosphatase (P59523; by sequence model)
- Buchnera aphidicola subsp. Schizaphis graminum (strain Sg): uppP, Undecaprenyl-diphosphatase (Q8KA52; by sequence model)
- Burkholderia ambifaria (strain ATCC BAA-244 / DSM 16087 / CCUG 44356 / LMG 19182 / AMMD) (Burkholderia cepacia (strain AMMD)): uppP2, Undecaprenyl-diphosphatase 2 (Q0BGG1; by sequence model); uppP1, Undecaprenyl-diphosphatase 1 (Q0BHM0; by sequence model)
- Burkholderia cenocepacia (strain HI2424): uppP1, Undecaprenyl-diphosphatase 1 (A0K593; by sequence model); uppP2, Undecaprenyl-diphosphatase 2 (A0K6E4; by sequence model)
- Burkholderia lata (strain ATCC 17760 / DSM 23089 / LMG 22485 / NCIMB 9086 / R18194 / 383): uppP2, Undecaprenyl-diphosphatase 2 (Q39HK8; by sequence model); uppP1, Undecaprenyl-diphosphatase 1 (Q39IU8; by sequence model)
- Burkholderia mallei (strain ATCC 23344): uppP, Undecaprenyl-diphosphatase (Q62HT6; by sequence model)
- Burkholderia mallei (strain NCTC 10229): uppP, Undecaprenyl-diphosphatase (A2S9B4; by sequence model)
- Burkholderia mallei (strain NCTC 10247): uppP, Undecaprenyl-diphosphatase (A3MMT3; by sequence model)
- Burkholderia mallei (strain SAVP1): uppP, Undecaprenyl-diphosphatase (A1V1I5; by sequence model)
- Burkholderia orbicola (strain AU 1054): uppP2, Undecaprenyl-diphosphatase 2 (Q1BXA8; by sequence model); uppP1, Undecaprenyl-diphosphatase 1 (Q1BYF5; by sequence model)
- Burkholderia pseudomallei (strain 1106a): uppP1, Undecaprenyl-diphosphatase 1 (A3NTZ5; by sequence model); uppP2, Undecaprenyl-diphosphatase 2 (A3NYA9; by sequence model)
- Burkholderia pseudomallei (strain 1710b): uppP2, Undecaprenyl-diphosphatase 2 (Q3JPL1; by sequence model); uppP1, Undecaprenyl-diphosphatase 1 (Q3JTI8; by sequence model)
- Burkholderia pseudomallei (strain K96243): uppP2, Undecaprenyl-diphosphatase 2 (Q63RM9; by sequence model); uppP1, Undecaprenyl-diphosphatase 1 (Q63V58; by sequence model)
- Burkholderia thailandensis (strain ATCC 700388 / DSM 13276 / CCUG 48851 / CIP 106301 / E264): uppP2, Undecaprenyl-diphosphatase 2 (Q2SUY6; by sequence model); uppP1, Undecaprenyl-diphosphatase 1 (Q2SYE1; by sequence model)
- Caldanaerobacter subterraneus subsp. tengcongensis (strain DSM 15242 / JCM 11007 / NBRC 100824 / MB4) (Thermoanaerobacter tengcongensis): uppP, Undecaprenyl-diphosphatase (Q8RB29; by sequence model)
- Caldicellulosiruptor bescii (strain ATCC BAA-1888 / DSM 6725 / KCTC 15123 / Z-1320) (Anaerocellum thermophilum): uppP, Undecaprenyl-diphosphatase (B9MKR9; by sequence model)
- Caldicellulosiruptor saccharolyticus (strain ATCC 43494 / DSM 8903 / Tp8T 6331): uppP, Undecaprenyl-diphosphatase (A4XM19; by sequence model)
- Campylobacter concisus (strain 13826): uppP, Undecaprenyl-diphosphatase (A7ZFX1; by sequence model)
- Campylobacter curvus (strain 525.92): uppP, Undecaprenyl-diphosphatase (A7H0X7; by sequence model)
- Campylobacter fetus subsp. fetus (strain 82-40): uppP, Undecaprenyl-diphosphatase (A0RQA9; by sequence model)
- Campylobacter hominis (strain ATCC BAA-381 / DSM 21671 / CCUG 45161 / LMG 19568 / NCTC 13146 / CH001A): uppP, Undecaprenyl-diphosphatase (A7I0J2; by sequence model)
- Campylobacter jejuni (strain RM1221): uppP, Undecaprenyl-diphosphatase (Q5HWW4; by sequence model)
- Campylobacter jejuni subsp. doylei (strain ATCC BAA-1458 / RM4099 / 269.97): uppP, Undecaprenyl-diphosphatase (A7H1R9; by sequence model)
- Campylobacter jejuni subsp. jejuni serotype O:2 (strain ATCC 700819 / NCTC 11168): uppP, Undecaprenyl-diphosphatase (Q9PIS4; by sequence model)
- Campylobacter jejuni subsp. jejuni serotype O:23/36 (strain 81-176): uppP, Undecaprenyl-diphosphatase (A1VXT4; by sequence model)
- Campylobacter jejuni subsp. jejuni serotype O:6 (strain 81116 / NCTC 11828): uppP, Undecaprenyl-diphosphatase (A8FK06; by sequence model)
- Carboxydothermus hydrogenoformans (strain ATCC BAA-161 / DSM 6008 / Z-2901): uppP, Undecaprenyl-diphosphatase (Q3ACY1; by sequence model)
- Caulobacter sp. (strain K31): uppP, Undecaprenyl-diphosphatase (B0T669; by sequence model)
- Caulobacter vibrioides (strain ATCC 19089 / CIP 103742 / CB 15) (Caulobacter crescentus): uppP, Undecaprenyl-diphosphatase (Q9A2G0; by sequence model)
- Caulobacter vibrioides (strain NA1000 / CB15N) (Caulobacter crescentus): uppP, Undecaprenyl-diphosphatase (B8H6C3; by sequence model)
- Cellvibrio japonicus (strain Ueda107) (Pseudomonas fluorescens subsp. cellulosa): uppP, Undecaprenyl-diphosphatase (B3PI58; by sequence model)
- Cereibacter sphaeroides (strain ATCC 17023 / DSM 158 / JCM 6121 / CCUG 31486 / LMG 2827 / NBRC 12203 / NCIMB 8253 / ATH 2.4.1.) (Rhodobacter sphaeroides): uppP, Undecaprenyl-diphosphatase (Q3IYQ0; by sequence model)
- Cereibacter sphaeroides (strain ATCC 17025 / ATH 2.4.3) (Rhodobacter sphaeroides): uppP, Undecaprenyl-diphosphatase (A4WWA0; by sequence model)
- Cereibacter sphaeroides (strain ATCC 17029 / ATH 2.4.9) (Rhodobacter sphaeroides): uppP, Undecaprenyl-diphosphatase (A3PNJ7; by sequence model)
- Chelativorans sp. (strain BNC1): uppP, Undecaprenyl-diphosphatase (Q11CA6; by sequence model)
- Chlorobaculum parvum (strain DSM 263 / NCIMB 8327) (Chlorobium vibrioforme subsp. thiosulfatophilum): uppP, Undecaprenyl-diphosphatase (B3QQ95; by sequence model)
- Chlorobaculum tepidum (strain ATCC 49652 / DSM 12025 / NBRC 103806 / TLS) (Chlorobium tepidum): uppP, Undecaprenyl-diphosphatase (Q8KFJ7; by sequence model)
- Chlorobium chlorochromatii (strain CaD3): uppP, Undecaprenyl-diphosphatase (Q3ATC0; by sequence model)
- Chlorobium limicola (strain DSM 245 / NBRC 103803 / 6330): uppP, Undecaprenyl-diphosphatase (B3EEG6; by sequence model)
- Chlorobium luteolum (strain DSM 273 / BCRC 81028 / 2530) (Pelodictyon luteolum): uppP, Undecaprenyl-diphosphatase (Q3B5P9; by sequence model)
- Chlorobium phaeobacteroides (strain BS1): uppP, Undecaprenyl-diphosphatase (B3ELU5; by sequence model)
- Chlorobium phaeobacteroides (strain DSM 266 / SMG 266 / 2430): uppP, Undecaprenyl-diphosphatase (A1BE93; by sequence model)
- Chlorobium phaeovibrioides (strain DSM 265 / 1930) (Prosthecochloris vibrioformis (strain DSM 265)): uppP, Undecaprenyl-diphosphatase (A4SDF5; by sequence model)
- Chloroherpeton thalassium (strain ATCC 35110 / GB-78): uppP, Undecaprenyl-diphosphatase (B3QW96; by sequence model)
- Christiangramia forsetii (strain DSM 17595 / CGMCC 1.15422 / KT0803) (Gramella forsetii): uppP, Undecaprenyl-diphosphatase (A0M5T6; by sequence model)
- Chromobacterium violaceum (strain ATCC 12472 / DSM 30191 / JCM 1249 / CCUG 213 / NBRC 12614 / NCIMB 9131 / NCTC 9757 / MK): uppP2, Undecaprenyl-diphosphatase 2 (Q7NWQ2; by sequence model); uppP1, Undecaprenyl-diphosphatase 1 (Q7NYE7; by sequence model)
- Chromohalobacter israelensis (strain ATCC BAA-138 / DSM 3043 / CIP 106854 / NCIMB 13768 / 1H11) (Chromohalobacter salexigens): uppP, Undecaprenyl-diphosphatase (Q1QZ92; by sequence model)
- Citrobacter koseri (strain ATCC BAA-895 / CDC 4225-83 / SGSC4696): uppP, Undecaprenyl-diphosphatase (A8APU0; by sequence model)
- Clavibacter michiganensis subsp. michiganensis (strain NCPPB 382): uppP, Undecaprenyl-diphosphatase (A5CRN8; by sequence model)
- Clostridioides difficile (strain 630) (Peptoclostridium difficile): uppP2, Undecaprenyl-diphosphatase 2 (Q184H7; by sequence model); uppP1, Undecaprenyl-diphosphatase 1 (Q18BJ5; by sequence model)
- Clostridium acetobutylicum (strain ATCC 824 / DSM 792 / JCM 1419 / IAM 19013 / LMG 5710 / NBRC 13948 / NRRL B-527 / VKM B-1787 / 2291 / W): uppP2, Undecaprenyl-diphosphatase 2 (Q97KF6; by sequence model); uppP1, Undecaprenyl-diphosphatase 1 (Q97LQ3; by sequence model)
- Clostridium novyi (strain NT): uppP, Undecaprenyl-diphosphatase (A0Q210; by sequence model)
- Clostridium perfringens (strain 13 / Type A): uppP, Undecaprenyl-diphosphatase (Q8XL56; by sequence model)
- Clostridium perfringens (strain ATCC 13124 / DSM 756 / JCM 1290 / NCIMB 6125 / NCTC 8237 / Type A): uppP, Undecaprenyl-diphosphatase (Q0TRA5; by sequence model)
- Clostridium perfringens (strain SM101 / Type A): uppP, Undecaprenyl-diphosphatase (Q0STN1; by sequence model)
- Clostridium tetani (strain Massachusetts / E88): uppP, Undecaprenyl-diphosphatase (Q898B8; by sequence model)
- Colwellia psychrerythraea (strain 34H / ATCC BAA-681) (Vibrio psychroerythus): uppP, Undecaprenyl-diphosphatase (Q47W31; by sequence model)
- Corynebacterium diphtheriae (strain ATCC 700971 / NCTC 13129 / Biotype gravis): uppP, Undecaprenyl-diphosphatase (P60937; by sequence model)
- Corynebacterium efficiens (strain DSM 44549 / YS-314 / AJ 12310 / JCM 11189 / NBRC 100395): uppP, Undecaprenyl-diphosphatase (Q8FTC9; by sequence model)
- Corynebacterium glutamicum (strain ATCC 13032 / DSM 20300 / JCM 1318 / BCRC 11384 / CCUG 27702 / LMG 3730 / NBRC 12168 / NCIMB 10025 / NRRL B-2784 / 534): uppP, Undecaprenyl-diphosphatase (Q8NQC3; by sequence model)
- Corynebacterium glutamicum (strain R): uppP, Undecaprenyl-diphosphatase (A4QEA1; by sequence model)
- Corynebacterium jeikeium (strain K411): uppP2, Undecaprenyl-diphosphatase 2 (Q4JVN6; by sequence model); uppP1, Undecaprenyl-diphosphatase 1 (Q4JXD8; by sequence model)
- Corynebacterium striatum: uppP, Undecaprenyl-diphosphatase (Q9FB58)
- Cronobacter sakazakii (strain ATCC BAA-894) (Enterobacter sakazakii): uppP, Undecaprenyl-diphosphatase (A7MJT8; by sequence model)
- Cupriavidus metallidurans (strain ATCC 43123 / DSM 2839 / NBRC 102507 / CH34) (Ralstonia metallidurans): uppP, Undecaprenyl-diphosphatase (Q1LJU8; by sequence model)
- Cupriavidus necator (strain ATCC 17699 / DSM 428 / KCTC 22496 / NCIMB 10442 / H16 / Stanier 337) (Ralstonia eutropha): uppP, Undecaprenyl-diphosphatase (Q0K7S4; by sequence model)
- Cupriavidus pinatubonensis (strain JMP 134 / LMG 1197) (Cupriavidus necator (strain JMP 134)): uppP, Undecaprenyl-diphosphatase (Q474P6; by sequence model)
- Cutibacterium acnes (strain DSM 16379 / KPA171202) (Propionibacterium acnes): uppP, Undecaprenyl-diphosphatase (Q6A5N5; by sequence model)
- Cytophaga hutchinsonii (strain ATCC 33406 / DSM 1761 / CIP 103989 / NBRC 15051 / NCIMB 9469 / D465): uppP, Undecaprenyl-diphosphatase (Q11WJ0; by sequence model)
- Dechloromonas aromatica (strain RCB): uppP, Undecaprenyl-diphosphatase (Q478U2; by sequence model)
- Deinococcus deserti (strain DSM 17065 / CIP 109153 / LMG 22923 / VCD115): uppP, Undecaprenyl-diphosphatase (C1CVN6; by sequence model)
- Deinococcus geothermalis (strain DSM 11300 / CIP 105573 / AG-3a): uppP, Undecaprenyl-diphosphatase (Q1IZI4; by sequence model)
- Deinococcus radiodurans (strain ATCC 13939 / DSM 20539 / JCM 16871 / CCUG 27074 / LMG 4051 / NBRC 15346 / NCIMB 9279 / VKM B-1422 / R1): uppP, Undecaprenyl-diphosphatase (Q9RX61; by sequence model)
- Desulfatibacillum aliphaticivorans: uppP, Undecaprenyl-diphosphatase (B8FAZ7; by sequence model)
- Desulfitobacterium hafniense (strain DSM 10664 / DCB-2): uppP, Undecaprenyl-diphosphatase (B8FX50; by sequence model)
- Desulforapulum autotrophicum (strain ATCC 43914 / DSM 3382 / VKM B-1955 / HRM2) (Desulfobacterium autotrophicum): uppP, Undecaprenyl-diphosphatase (C0QC99; by sequence model)
- Desulforudis audaxviator (strain MP104C): uppP, Undecaprenyl-diphosphatase (B1I2Y8; by sequence model)
- Desulfosudis oleivorans (strain DSM 6200 / JCM 39069 / Hxd3) (Desulfococcus oleovorans): uppP, Undecaprenyl-diphosphatase (A8ZXM2; by sequence model)
- Desulfotalea psychrophila (strain LSv54 / DSM 12343): uppP, Undecaprenyl-diphosphatase (Q6AKL2; by sequence model)
- Desulfovibrio desulfuricans (strain ATCC 27774 / DSM 6949 / MB): uppP, Undecaprenyl-diphosphatase (B8J0P3; by sequence model)
- Dichelobacter nodosus (strain VCS1703A): uppP, Undecaprenyl-diphosphatase (A5EW93; by sequence model)
- Dinoroseobacter shibae (strain DSM 16493 / NCIMB 14021 / DFL 12): uppP, Undecaprenyl-diphosphatase (A8LQR9; by sequence model)
- Ectopseudomonas mendocina (strain ymp) (Pseudomonas mendocina): uppP, Undecaprenyl-diphosphatase (A4XUB9; by sequence model)
- Elusimicrobium minutum (strain Pei191): uppP, Undecaprenyl-diphosphatase (B2KE93; by sequence model)
- Enterobacter sp. (strain 638): uppP, Undecaprenyl-diphosphatase (A4WEI9; by sequence model)
- Enterococcus faecalis (Streptococcus faecalis): uppP, Undecaprenyl-diphosphatase (Q5WNX2; by sequence model)
- Enterococcus faecalis (strain ATCC 700802 / V583): uppP, Undecaprenyl-diphosphatase (Q831R1)
- Erwinia tasmaniensis (strain DSM 17950 / CFBP 7177 / CIP 109463 / NCPPB 4357 / Et1/99): uppP, Undecaprenyl-diphosphatase (B2VGJ3; by sequence model)
- Erythrobacter litoralis (strain HTCC2594): uppP, Undecaprenyl-diphosphatase (Q2N736; by sequence model)
- Escherichia coli (strain 55989 / EAEC): uppP, Undecaprenyl-diphosphatase (B7LGZ1; by sequence model)
- Escherichia coli (strain ATCC 8739 / DSM 1576 / NBRC 3972 / NCIMB 8545 / WDCM 00012 / Crooks): uppP, Undecaprenyl-diphosphatase (B1IRQ9; by sequence model)
- Escherichia coli (strain K12 / DH10B): uppP, Undecaprenyl-diphosphatase (B1XG62; by sequence model)
- Escherichia coli (strain K12 / MC4100 / BW2952): uppP, Undecaprenyl-diphosphatase (C4ZQX4; by sequence model)
- Escherichia coli (strain SE11): uppP, Undecaprenyl-diphosphatase (B6I428; by sequence model)
- Escherichia coli (strain UTI89 / UPEC): uppP, Undecaprenyl-diphosphatase (Q1R6S4; by sequence model)
- Escherichia coli O127:H6 (strain E2348/69 / EPEC): uppP, Undecaprenyl-diphosphatase (B7UIW5; by sequence model)
- Escherichia coli O139:H28 (strain E24377A / ETEC): uppP, Undecaprenyl-diphosphatase (A7ZRT8; by sequence model)
- Escherichia coli O157:H7: pgpB, Phosphatidylglycerophosphatase B (P0A925); uppP, Undecaprenyl-diphosphatase (P60933; by sequence model)
- Escherichia coli O157:H7 (strain EC4115 / EHEC): uppP, Undecaprenyl-diphosphatase (B5YR97; by sequence model)
